multiple organisms: enzymatic reactions outside pathways, EC 5.6

Source: MetaCyc

Reactions:
- ATP + H2O + a supercoiled duplex DNA => ADP + phosphate + 2 single stranded DNA (EC 5.6.2.3; RXN0-4261)
   enzyme: 5' to 3' ATP-dependent DNA helicase [Escherichia coli], encoded by recD (b2819)
   enzyme: 5' → 3' helicase [Escherichia coli], encoded by dinG (b0799)
   enzyme: helicase [Escherichia coli], encoded by dnaB (b4052)
- ATP + H2O + a supercoiled duplex DNA => ADP + phosphate + H+ + 2 single stranded DNA (EC 5.6.2.4; RXN-11135)
   enzyme: 3' to 5' ATP-dependent DNA helicase [Escherichia coli], encoded by recB (b2820)
   enzyme: Rep helicase [Escherichia coli], encoded by rep (b3778); activated by Mg2+
   enzyme: ATP-dependent 3' → 5" helicase [Escherichia coli], encoded by recQ (b3822); cofactors: Mg2+
   enzyme: DNA 3'-5' helicase [Escherichia coli], encoded by uvrD (b3813)
- a reduced flavodoxin + an inactive (R)-2-hydroxyglutaryl-CoA dehydratase + 2 ATP + 2 H2O => a flavodoxin semiquinone + an active (R)-2-hydroxyglutaryl-CoA dehydratase + 2 ADP + 2 phosphate + 3 H+ (EC 5.6.1.9; RXN-19891)
   enzyme: (R)-2-hydroxyglutaryl-CoA dehydratase activator [Acidaminococcus fermentans DSM 20731], encoded by hgdC (Acfer_1816); cofactors: a [4Fe-4S] iron-sulfur cluster, Mg2+
- a reduced flavodoxin + an inactive lactoyl-CoA dehydratase + 2 ATP + 2 H2O => a flavodoxin semiquinone + a lactoyl-CoA dehydratase + 2 ADP + 2 phosphate + 3 H+ (EC 5.6.1.9; EICOMP-RXN)
   enzyme: lactoyl-CoA dehydratase activator [Clostridium propionicum], encoded by lcdC (G3KIM5); cofactors: a [4Fe-4S] iron-sulfur cluster
- a reduced flavodoxin + an inactive (R)-phenyllactoyl-CoA dehydratase + 2 ATP + 2 H2O => a flavodoxin semiquinone + an active (R)-phenyllactoyl-CoA dehydratase + 2 ADP + 2 phosphate + 3 H+ (EC 5.6.1.9; RXN-19892)
   enzyme: (R)-phenyllactate dehydratase activator [Clostridium sporogenes], encoded by fldI (Q93AM0); cofactors: a [4Fe-4S] iron-sulfur cluster, Mg2+
- a reduced flavodoxin + an inactive (R)-2-hydroxyisocaproyl-CoA dehydratase + 2 ATP + 2 H2O => a flavodoxin semiquinone + an active (R)-2-hydroxyisocaproyl-CoA dehydratase + 2 ADP + 2 phosphate + 3 H+ (EC 5.6.1.9; RXN-19890)
   enzyme: (R)-2-hydroxyisocaproyl-CoA dehydratase activator [[Clostridium] difficile], encoded by hadI (BN1095_530010); cofactors: a [4Fe-4S] iron-sulfur cluster
- a double stranded DNA + ATP => a negatively supercoiled DNA + ADP + phosphate (EC 5.6.2.2; 5.99.1.3-RXN)
   enzyme: gyrase [Escherichia coli], encoded by gyrA (b2231) + gyrB (b3699); cofactors: Mg2+
- wound RNA + ATP + H2O => an unwound RNA + ADP + phosphate + H+ (EC 5.6.2.e; RXN-11109)
   enzyme: RNA helicase [Escherichia coli], encoded by dbpA (b1343); located in cytosol
   enzyme: RNA helicase [Escherichia coli], encoded by rhlB (b3780); cofactors: Mg2+; located in cytosol
- a negatively supercoiled DNA => a relaxed DNA (EC 5.6.2.1; 5.99.1.2-RXN)
   enzyme: topoisomerase [Escherichia coli], encoded by topB (b1763); cofactors: Mg2+, K+; inhibited by a single stranded DNA
   enzyme: topoisomerase [Escherichia coli], encoded by topA (b1274)
